A compound

## Properties
  Formula: C13H8O4
  Exact mass: 228.0423
  Mol weight: 228.20

## Classification
  Lipids > PK  Polyketides > PK13 Aromatic polyketides > PK1306 Dibenzofurans, griseofulvins, dibenzopyrans and xanthones
  Phytochemical compounds > Polyketides > Pyrones > Xanthenes

Name of this compound: Euxanthone
KEGG compound C10061
Also called: 1,7-Dihydroxyxanthone

## Cross-references
  CAS: 529-61-3
  PubChem: 12247
  ChEBI: 4946
  KNApSAcK: C00002949 C00029364
  J-GLOBAL: J6.687G
